Propoxur
Danio rerio, Comparative Toxicogenomics Database, MeSH D001074

Propoxur results in increased expression of mRNA:
- abraa, apobec2b, c6.2, csrp3, dars1, fn1b, hsd3b7, hspb9, il13ra1, iqch, lepa, lgals2a, ms4a17a.7, mustn1b, npr3, pdlim3a, pth1b, smtnl1, snai3, snap23.2, socs3b, tmem176l.1, tnnt2b, tspo, xirp1 (PMID 31546644)
- hspb11, pdlim3b (PMID 22205996)

Propoxur results in decreased expression of mRNA:
- dusp29, epyc, fbp2, trim35-13, ube3a, ubiad1 (PMID 31546644)

Interactions in context:
- tricaine inhibits the reaction [Propoxur results in increased expression of HSPB11 mRNA] (PMID 27029555)

Effects on cell and tissue processes:
- Propoxur results in decreased muscle structure development, in Embryonic Structures (PMID 27029555)
- Propoxur results in increased negative regulation of embryonic development, in Embryo, Nonmammalian (PMID 31546644)
- [Propoxur results in decreased visual behavior] which results in increased negative regulation of locomotion involved in locomotory behavior, in Embryo, Nonmammalian (PMID 31546644)
- Propoxur results in decreased visual behavior, in Embryo, Nonmammalian (PMID 31546644)
